BioModels MODEL1112100000: Jönsson2005_WUSCHELexpression_ShootApicalMeristem (part 4 of 29)

Publication: PMID 15961462

This is a Systems Biology Markup Language (SBML) file, generated by MathSBML 2.5.13 (4 May 2006) 13-May-2006 20:05:11.205513. SBML is a form of XML, and most XML files will not display properly in an internet browser. To view the contents of an XML file use the "Page Source" or equivalent button on you browser.

- Layer 1 Specifc Protein in Cell 147 [Cell 147]: symbol L1SP_147; initial 0; fixed
- Layer 1 Specifc Protein in Cell 148 [Cell 148]: symbol L1SP_148; initial 0; fixed
- Layer 1 Specifc Protein in Cell 149 [Cell 149]: symbol L1SP_149; initial 0; fixed
- Layer 1 Specifc Protein in Cell 150 [Cell 150]: symbol L1SP_150; initial 1; fixed
- Layer 1 Specifc Protein in Cell 151 [Cell 151]: symbol L1SP_151; initial 0; fixed
- Layer 1 Specifc Protein in Cell 152 [Cell 152]: symbol L1SP_152; initial 1; fixed
- Layer 1 Specifc Protein in Cell 153 [Cell 153]: symbol L1SP_153; initial 0; fixed
- Layer 1 Specifc Protein in Cell 154 [Cell 154]: symbol L1SP_154; initial 0; fixed
- Layer 1 Specifc Protein in Cell 155 [Cell 155]: symbol L1SP_155; initial 0; fixed
- Layer 1 Specifc Protein in Cell 156 [Cell 156]: symbol L1SP_156; initial 0; fixed
- Layer 1 Specifc Protein in Cell 157 [Cell 157]: symbol L1SP_157; initial 0; fixed
- Layer 1 Specifc Protein in Cell 158 [Cell 158]: symbol L1SP_158; initial 0; fixed
- Layer 1 Specifc Protein in Cell 159 [Cell 159]: symbol L1SP_159; initial 0; fixed
- Layer 1 Specifc Protein in Cell 160 [Cell 160]: symbol L1SP_160; initial 0; fixed
- Layer 1 Specifc Protein in Cell 161 [Cell 161]: symbol L1SP_161; initial 0; fixed
- Layer 1 Specifc Protein in Cell 162 [Cell 162]: symbol L1SP_162; initial 0; fixed
- Layer 1 Specifc Protein in Cell 163 [Cell 163]: symbol L1SP_163; initial 0; fixed
- Layer 1 Specifc Protein in Cell 164 [Cell 164]: symbol L1SP_164; initial 0; fixed
- Layer 1 Specifc Protein in Cell 165 [Cell 165]: symbol L1SP_165; initial 0; fixed
- Layer 1 Specifc Protein in Cell 166 [Cell 166]: symbol L1SP_166; initial 0; fixed
- Layer 1 Specifc Protein in Cell 167 [Cell 167]: symbol L1SP_167; initial 0; fixed
- Layer 1 Specifc Protein in Cell 168 [Cell 168]: symbol L1SP_168; initial 0; fixed
- Layer 1 Specifc Protein in Cell 169 [Cell 169]: symbol L1SP_169; initial 0; fixed
- Layer 1 Specifc Protein in Cell 170 [Cell 170]: symbol L1SP_170; initial 0; fixed
- Layer 1 Specifc Protein in Cell 171 [Cell 171]: symbol L1SP_171; initial 1; fixed
- Layer 1 Specifc Protein in Cell 172 [Cell 172]: symbol L1SP_172; initial 0; fixed
- Layer 1 Specifc Protein in Cell 173 [Cell 173]: symbol L1SP_173; initial 0; fixed
- Layer 1 Specifc Protein in Cell 174 [Cell 174]: symbol L1SP_174; initial 0; fixed
- Layer 1 Specifc Protein in Cell 175 [Cell 175]: symbol L1SP_175; initial 0; fixed
- Layer 1 Specifc Protein in Cell 176 [Cell 176]: symbol L1SP_176; initial 0; fixed
- Layer 1 Specifc Protein in Cell 177 [Cell 177]: symbol L1SP_177; initial 0; fixed
- Layer 1 Specifc Protein in Cell 178 [Cell 178]: symbol L1SP_178; initial 1; fixed
- Layer 1 Specifc Protein in Cell 179 [Cell 179]: symbol L1SP_179; initial 0; fixed
- Layer 1 Specifc Protein in Cell 180 [Cell 180]: symbol L1SP_180; initial 0; fixed
- Layer 1 Specifc Protein in Cell 181 [Cell 181]: symbol L1SP_181; initial 0; fixed
- Layer 1 Specifc Protein in Cell 182 [Cell 182]: symbol L1SP_182; initial 1; fixed
- Layer 1 Specifc Protein in Cell 183 [Cell 183]: symbol L1SP_183; initial 0; fixed
- Layer 1 Specifc Protein in Cell 184 [Cell 184]: symbol L1SP_184; initial 0; fixed
- Layer 1 Specifc Protein in Cell 185 [Cell 185]: symbol L1SP_185; initial 0; fixed
- Layer 1 Specifc Protein in Cell 186 [Cell 186]: symbol L1SP_186; initial 0; fixed
- Layer 1 Specifc Protein in Cell 187 [Cell 187]: symbol L1SP_187; initial 0; fixed
- Layer 1 Specifc Protein in Cell 188 [Cell 188]: symbol L1SP_188; initial 0; fixed
- Layer 1 Specifc Protein in Cell 189 [Cell 189]: symbol L1SP_189; initial 0; fixed
- Layer 1 Specifc Protein in Cell 190 [Cell 190]: symbol L1SP_190; initial 0; fixed
- Layer 1 Specifc Protein in Cell 191 [Cell 191]: symbol L1SP_191; initial 0; fixed
- Layer 1 Specifc Protein in Cell 192 [Cell 192]: symbol L1SP_192; initial 0; fixed
- Layer 1 Specifc Protein in Cell 193 [Cell 193]: symbol L1SP_193; initial 0; fixed
- Layer 1 Specifc Protein in Cell 194 [Cell 194]: symbol L1SP_194; initial 0; fixed
- Layer 1 Specifc Protein in Cell 195 [Cell 195]: symbol L1SP_195; initial 0; fixed
- Layer 1 Specifc Protein in Cell 196 [Cell 196]: symbol L1SP_196; initial 0; fixed
- Layer 1 Specifc Protein in Cell 197 [Cell 197]: symbol L1SP_197; initial 0; fixed
- Layer 1 Specifc Protein in Cell 198 [Cell 198]: symbol L1SP_198; initial 0; fixed
- Layer 1 Specifc Protein in Cell 199 [Cell 199]: symbol L1SP_199; initial 0; fixed
- Layer 1 Specifc Protein in Cell 200 [Cell 200]: symbol L1SP_200; initial 1; fixed
- Layer 1 Specifc Protein in Cell 201 [Cell 201]: symbol L1SP_201; initial 0; fixed
- Layer 1 Specifc Protein in Cell 202 [Cell 202]: symbol L1SP_202; initial 0; fixed
- Layer 1 Specifc Protein in Cell 203 [Cell 203]: symbol L1SP_203; initial 1; fixed
- Layer 1 Specifc Protein in Cell 204 [Cell 204]: symbol L1SP_204; initial 0; fixed
- Layer 1 Specifc Protein in Cell 205 [Cell 205]: symbol L1SP_205; initial 0; fixed
- Layer 1 Specifc Protein in Cell 206 [Cell 206]: symbol L1SP_206; initial 0; fixed
- Layer 1 Specifc Protein in Cell 207 [Cell 207]: symbol L1SP_207; initial 0; fixed
- Layer 1 Specifc Protein in Cell 208 [Cell 208]: symbol L1SP_208; initial 0; fixed
- Layer 1 Specifc Protein in Cell 209 [Cell 209]: symbol L1SP_209; initial 0; fixed
- Layer 1 Specifc Protein in Cell 210 [Cell 210]: symbol L1SP_210; initial 0; fixed
- Layer 1 Specifc Protein in Cell 211 [Cell 211]: symbol L1SP_211; initial 1; fixed
- Layer 1 Specifc Protein in Cell 212 [Cell 212]: symbol L1SP_212; initial 0; fixed
- Layer 1 Specifc Protein in Cell 213 [Cell 213]: symbol L1SP_213; initial 0; fixed
- Layer 1 Specifc Protein in Cell 214 [Cell 214]: symbol L1SP_214; initial 1; fixed
- Layer 1 Specifc Protein in Cell 215 [Cell 215]: symbol L1SP_215; initial 0; fixed
- Layer 1 Specifc Protein in Cell 216 [Cell 216]: symbol L1SP_216; initial 1; fixed
- Layer 1 Specifc Protein in Cell 217 [Cell 217]: symbol L1SP_217; initial 1; fixed
- Layer 1 Specifc Protein in Cell 218 [Cell 218]: symbol L1SP_218; initial 0; fixed
- Layer 1 Specifc Protein in Cell 219 [Cell 219]: symbol L1SP_219; initial 1; fixed
- Layer 1 Specifc Protein in Cell 220 [Cell 220]: symbol L1SP_220; initial 0; fixed
- Layer 1 Specifc Protein in Cell 221 [Cell 221]: symbol L1SP_221; initial 1; fixed
- Layer 1 Specifc Protein in Cell 222 [Cell 222]: symbol L1SP_222; initial 0; fixed
- Layer 1 Specifc Protein in Cell 223 [Cell 223]: symbol L1SP_223; initial 0; fixed
- Layer 1 Specifc Protein in Cell 224 [Cell 224]: symbol L1SP_224; initial 0; fixed
- Layer 1 Specifc Protein in Cell 225 [Cell 225]: symbol L1SP_225; initial 0; fixed
- Layer 1 Specifc Protein in Cell 226 [Cell 226]: symbol L1SP_226; initial 0; fixed
- Layer 1 Specifc Protein in Cell 227 [Cell 227]: symbol L1SP_227; initial 0; fixed
- Layer 1 Specifc Protein in Cell 228 [Cell 228]: symbol L1SP_228; initial 0; fixed
- Layer 1 Specifc Protein in Cell 229 [Cell 229]: symbol L1SP_229; initial 0; fixed
- Layer 1 Specifc Protein in Cell 230 [Cell 230]: symbol L1SP_230; initial 0; fixed
- Layer 1 Specifc Protein in Cell 231 [Cell 231]: symbol L1SP_231; initial 0; fixed
- Layer 1 Specifc Protein in Cell 232 [Cell 232]: symbol L1SP_232; initial 0; fixed
- Layer 1 Specifc Protein in Cell 233 [Cell 233]: symbol L1SP_233; initial 0; fixed
- Layer 1 Specifc Protein in Cell 234 [Cell 234]: symbol L1SP_234; initial 1; fixed
- Layer 1 Specifc Protein in Cell 235 [Cell 235]: symbol L1SP_235; initial 0; fixed
- Layer 1 Specifc Protein in Cell 236 [Cell 236]: symbol L1SP_236; initial 0; fixed
- Layer 1 Specifc Protein in Cell 237 [Cell 237]: symbol L1SP_237; initial 1; fixed
- Layer 1 Specifc Protein in Cell 238 [Cell 238]: symbol L1SP_238; initial 0; fixed
- Layer 1 Specifc Protein in Cell 239 [Cell 239]: symbol L1SP_239; initial 0; fixed
- Layer 1 Specifc Protein in Cell 240 [Cell 240]: symbol L1SP_240; initial 0; fixed
- Layer 1 Specifc Protein in Cell 241 [Cell 241]: symbol L1SP_241; initial 0; fixed
- Layer 1 Specifc Protein in Cell 242 [Cell 242]: symbol L1SP_242; initial 0; fixed
- Layer 1 Specifc Protein in Cell 243 [Cell 243]: symbol L1SP_243; initial 0; fixed
- Layer 1 Specifc Protein in Cell 244 [Cell 244]: symbol L1SP_244; initial 1; fixed
- Layer 1 Specifc Protein in Cell 245 [Cell 245]: symbol L1SP_245; initial 1; fixed
- Layer 1 Specifc Protein in Cell 246 [Cell 246]: symbol L1SP_246; initial 1; fixed
- Layer 1 Specifc Protein in Cell 247 [Cell 247]: symbol L1SP_247; initial 0; fixed
- Layer 1 Specifc Protein in Cell 248 [Cell 248]: symbol L1SP_248; initial 1; fixed
- Layer 1 Specifc Protein in Cell 249 [Cell 249]: symbol L1SP_249; initial 1; fixed
- Layer 1 Specifc Protein in Cell 250 [Cell 250]: symbol L1SP_250; initial 1; fixed
- Layer 1 Specifc Protein in Cell 251 [Cell 251]: symbol L1SP_251; initial 1; fixed
- Layer 1 Specifc Protein in Cell 252 [Cell 252]: symbol L1SP_252; initial 1; fixed
- Layer 1 Specifc Protein in Cell 253 [Cell 253]: symbol L1SP_253; initial 1; fixed

Reactions
1. Activation/Inhibition of Wuschel by A and Y in Cell 1: (nothing) => Wuschel in Cell 1 [Cell 1]
   modifiers: Brusselator Variable A in Cell 1 [Cell 1] (raises the rate), Diffusible Wuschel Inhibitor in Cell 1 [Cell 1] (lowers the rate)
   rate = Sigma(hw + A_1 * Twa + Twy * Y_1) * tauw^(-1)
2. Activation/Inhibition of Wuschel by A and Y in Cell 2: (nothing) => Wuschel in Cell 2 [Cell 2]
   modifiers: Brusselator Variable A in Cell 2 [Cell 2] (raises the rate), Diffusible Wuschel Inhibitor in Cell 2 [Cell 2] (lowers the rate)
   rate = Sigma(hw + A_2 * Twa + Twy * Y_2) * tauw^(-1)
3. Activation/Inhibition of Wuschel by A and Y in Cell 3: (nothing) => Wuschel in Cell 3 [Cell 3]
   modifiers: Brusselator Variable A in Cell 3 [Cell 3] (raises the rate), Diffusible Wuschel Inhibitor in Cell 3 [Cell 3] (lowers the rate)
   rate = Sigma(hw + A_3 * Twa + Twy * Y_3) * tauw^(-1)
4. Activation/Inhibition of Wuschel by A and Y in Cell 4: (nothing) => Wuschel in Cell 4 [Cell 4]
   modifiers: Brusselator Variable A in Cell 4 [Cell 4] (raises the rate), Diffusible Wuschel Inhibitor in Cell 4 [Cell 4] (lowers the rate)
   rate = Sigma(hw + A_4 * Twa + Twy * Y_4) * tauw^(-1)
5. Activation/Inhibition of Wuschel by A and Y in Cell 5: (nothing) => Wuschel in Cell 5 [Cell 5]
   modifiers: Brusselator Variable A in Cell 5 [Cell 5] (raises the rate), Diffusible Wuschel Inhibitor in Cell 5 [Cell 5] (lowers the rate)
   rate = Sigma(hw + A_5 * Twa + Twy * Y_5) * tauw^(-1)
6. Activation/Inhibition of Wuschel by A and Y in Cell 6: (nothing) => Wuschel in Cell 6 [Cell 6]
   modifiers: Brusselator Variable A in Cell 6 [Cell 6] (raises the rate), Diffusible Wuschel Inhibitor in Cell 6 [Cell 6] (lowers the rate)
   rate = Sigma(hw + A_6 * Twa + Twy * Y_6) * tauw^(-1)
7. Activation/Inhibition of Wuschel by A and Y in Cell 7: (nothing) => Wuschel in Cell 7 [Cell 7]
   modifiers: Brusselator Variable A in Cell 7 [Cell 7] (raises the rate), Diffusible Wuschel Inhibitor in Cell 7 [Cell 7] (lowers the rate)
   rate = Sigma(hw + A_7 * Twa + Twy * Y_7) * tauw^(-1)
8. Activation/Inhibition of Wuschel by A and Y in Cell 8: (nothing) => Wuschel in Cell 8 [Cell 8]
   modifiers: Brusselator Variable A in Cell 8 [Cell 8] (raises the rate), Diffusible Wuschel Inhibitor in Cell 8 [Cell 8] (lowers the rate)
   rate = Sigma(hw + A_8 * Twa + Twy * Y_8) * tauw^(-1)
9. Activation/Inhibition of Wuschel by A and Y in Cell 9: (nothing) => Wuschel in Cell 9 [Cell 9]
   modifiers: Brusselator Variable A in Cell 9 [Cell 9] (raises the rate), Diffusible Wuschel Inhibitor in Cell 9 [Cell 9] (lowers the rate)
   rate = Sigma(hw + A_9 * Twa + Twy * Y_9) * tauw^(-1)
10. Activation/Inhibition of Wuschel by A and Y in Cell 10: (nothing) => Wuschel in Cell 10 [Cell 10]
   modifiers: Brusselator Variable A in Cell 10 [Cell 10] (raises the rate), Diffusible Wuschel Inhibitor in Cell 10 [Cell 10] (lowers the rate)
   rate = Sigma(hw + A_10 * Twa + Twy * Y_10) * tauw^(-1)
11. Activation/Inhibition of Wuschel by A and Y in Cell 11: (nothing) => Wuschel in Cell 11 [Cell 11]
   modifiers: Brusselator Variable A in Cell 11 [Cell 11] (raises the rate), Diffusible Wuschel Inhibitor in Cell 11 [Cell 11] (lowers the rate)
   rate = Sigma(hw + A_11 * Twa + Twy * Y_11) * tauw^(-1)
12. Activation/Inhibition of Wuschel by A and Y in Cell 12: (nothing) => Wuschel in Cell 12 [Cell 12]
   modifiers: Brusselator Variable A in Cell 12 [Cell 12] (raises the rate), Diffusible Wuschel Inhibitor in Cell 12 [Cell 12] (lowers the rate)
   rate = Sigma(hw + A_12 * Twa + Twy * Y_12) * tauw^(-1)
13. Activation/Inhibition of Wuschel by A and Y in Cell 13: (nothing) => Wuschel in Cell 13 [Cell 13]
   modifiers: Brusselator Variable A in Cell 13 [Cell 13] (raises the rate), Diffusible Wuschel Inhibitor in Cell 13 [Cell 13] (lowers the rate)
   rate = Sigma(hw + A_13 * Twa + Twy * Y_13) * tauw^(-1)
14. Activation/Inhibition of Wuschel by A and Y in Cell 14: (nothing) => Wuschel in Cell 14 [Cell 14]
   modifiers: Brusselator Variable A in Cell 14 [Cell 14] (raises the rate), Diffusible Wuschel Inhibitor in Cell 14 [Cell 14] (lowers the rate)
   rate = Sigma(hw + A_14 * Twa + Twy * Y_14) * tauw^(-1)
15. Activation/Inhibition of Wuschel by A and Y in Cell 15: (nothing) => Wuschel in Cell 15 [Cell 15]
   modifiers: Brusselator Variable A in Cell 15 [Cell 15] (raises the rate), Diffusible Wuschel Inhibitor in Cell 15 [Cell 15] (lowers the rate)
   rate = Sigma(hw + A_15 * Twa + Twy * Y_15) * tauw^(-1)
16. Activation/Inhibition of Wuschel by A and Y in Cell 16: (nothing) => Wuschel in Cell 16 [Cell 16]
   modifiers: Brusselator Variable A in Cell 16 [Cell 16] (raises the rate), Diffusible Wuschel Inhibitor in Cell 16 [Cell 16] (lowers the rate)
   rate = Sigma(hw + A_16 * Twa + Twy * Y_16) * tauw^(-1)
17. Activation/Inhibition of Wuschel by A and Y in Cell 17: (nothing) => Wuschel in Cell 17 [Cell 17]
   modifiers: Brusselator Variable A in Cell 17 [Cell 17] (raises the rate), Diffusible Wuschel Inhibitor in Cell 17 [Cell 17] (lowers the rate)
   rate = Sigma(hw + A_17 * Twa + Twy * Y_17) * tauw^(-1)
18. Activation/Inhibition of Wuschel by A and Y in Cell 18: (nothing) => Wuschel in Cell 18 [Cell 18]
   modifiers: Brusselator Variable A in Cell 18 [Cell 18] (raises the rate), Diffusible Wuschel Inhibitor in Cell 18 [Cell 18] (lowers the rate)
   rate = Sigma(hw + A_18 * Twa + Twy * Y_18) * tauw^(-1)
19. Activation/Inhibition of Wuschel by A and Y in Cell 19: (nothing) => Wuschel in Cell 19 [Cell 19]
   modifiers: Brusselator Variable A in Cell 19 [Cell 19] (raises the rate), Diffusible Wuschel Inhibitor in Cell 19 [Cell 19] (lowers the rate)
   rate = Sigma(hw + A_19 * Twa + Twy * Y_19) * tauw^(-1)
20. Activation/Inhibition of Wuschel by A and Y in Cell 20: (nothing) => Wuschel in Cell 20 [Cell 20]
   modifiers: Brusselator Variable A in Cell 20 [Cell 20] (raises the rate), Diffusible Wuschel Inhibitor in Cell 20 [Cell 20] (lowers the rate)
   rate = Sigma(hw + A_20 * Twa + Twy * Y_20) * tauw^(-1)
21. Activation/Inhibition of Wuschel by A and Y in Cell 21: (nothing) => Wuschel in Cell 21 [Cell 21]
   modifiers: Brusselator Variable A in Cell 21 [Cell 21] (raises the rate), Diffusible Wuschel Inhibitor in Cell 21 [Cell 21] (lowers the rate)
   rate = Sigma(hw + A_21 * Twa + Twy * Y_21) * tauw^(-1)
22. Activation/Inhibition of Wuschel by A and Y in Cell 22: (nothing) => Wuschel in Cell 22 [Cell 22]
   modifiers: Brusselator Variable A in Cell 22 [Cell 22] (raises the rate), Diffusible Wuschel Inhibitor in Cell 22 [Cell 22] (lowers the rate)
   rate = Sigma(hw + A_22 * Twa + Twy * Y_22) * tauw^(-1)
23. Activation/Inhibition of Wuschel by A and Y in Cell 23: (nothing) => Wuschel in Cell 23 [Cell 23]
   modifiers: Brusselator Variable A in Cell 23 [Cell 23] (raises the rate), Diffusible Wuschel Inhibitor in Cell 23 [Cell 23] (lowers the rate)
   rate = Sigma(hw + A_23 * Twa + Twy * Y_23) * tauw^(-1)
24. Activation/Inhibition of Wuschel by A and Y in Cell 24: (nothing) => Wuschel in Cell 24 [Cell 24]
   modifiers: Brusselator Variable A in Cell 24 [Cell 24] (raises the rate), Diffusible Wuschel Inhibitor in Cell 24 [Cell 24] (lowers the rate)
   rate = Sigma(hw + A_24 * Twa + Twy * Y_24) * tauw^(-1)
25. Activation/Inhibition of Wuschel by A and Y in Cell 25: (nothing) => Wuschel in Cell 25 [Cell 25]
   modifiers: Brusselator Variable A in Cell 25 [Cell 25] (raises the rate), Diffusible Wuschel Inhibitor in Cell 25 [Cell 25] (lowers the rate)
   rate = Sigma(hw + A_25 * Twa + Twy * Y_25) * tauw^(-1)
26. Activation/Inhibition of Wuschel by A and Y in Cell 26: (nothing) => Wuschel in Cell 26 [Cell 26]
   modifiers: Brusselator Variable A in Cell 26 [Cell 26] (raises the rate), Diffusible Wuschel Inhibitor in Cell 26 [Cell 26] (lowers the rate)
   rate = Sigma(hw + A_26 * Twa + Twy * Y_26) * tauw^(-1)
27. Activation/Inhibition of Wuschel by A and Y in Cell 27: (nothing) => Wuschel in Cell 27 [Cell 27]
   modifiers: Brusselator Variable A in Cell 27 [Cell 27] (raises the rate), Diffusible Wuschel Inhibitor in Cell 27 [Cell 27] (lowers the rate)
   rate = Sigma(hw + A_27 * Twa + Twy * Y_27) * tauw^(-1)
28. Activation/Inhibition of Wuschel by A and Y in Cell 28: (nothing) => Wuschel in Cell 28 [Cell 28]
   modifiers: Brusselator Variable A in Cell 28 [Cell 28] (raises the rate), Diffusible Wuschel Inhibitor in Cell 28 [Cell 28] (lowers the rate)
   rate = Sigma(hw + A_28 * Twa + Twy * Y_28) * tauw^(-1)
29. Activation/Inhibition of Wuschel by A and Y in Cell 29: (nothing) => Wuschel in Cell 29 [Cell 29]
   modifiers: Brusselator Variable A in Cell 29 [Cell 29] (raises the rate), Diffusible Wuschel Inhibitor in Cell 29 [Cell 29] (lowers the rate)
   rate = Sigma(hw + A_29 * Twa + Twy * Y_29) * tauw^(-1)
30. Activation/Inhibition of Wuschel by A and Y in Cell 30: (nothing) => Wuschel in Cell 30 [Cell 30]
   modifiers: Brusselator Variable A in Cell 30 [Cell 30] (raises the rate), Diffusible Wuschel Inhibitor in Cell 30 [Cell 30] (lowers the rate)
   rate = Sigma(hw + A_30 * Twa + Twy * Y_30) * tauw^(-1)
31. Activation/Inhibition of Wuschel by A and Y in Cell 31: (nothing) => Wuschel in Cell 31 [Cell 31]
   modifiers: Brusselator Variable A in Cell 31 [Cell 31] (raises the rate), Diffusible Wuschel Inhibitor in Cell 31 [Cell 31] (lowers the rate)
   rate = Sigma(hw + A_31 * Twa + Twy * Y_31) * tauw^(-1)
32. Activation/Inhibition of Wuschel by A and Y in Cell 32: (nothing) => Wuschel in Cell 32 [Cell 32]
   modifiers: Brusselator Variable A in Cell 32 [Cell 32] (raises the rate), Diffusible Wuschel Inhibitor in Cell 32 [Cell 32] (lowers the rate)
   rate = Sigma(hw + A_32 * Twa + Twy * Y_32) * tauw^(-1)
33. Activation/Inhibition of Wuschel by A and Y in Cell 33: (nothing) => Wuschel in Cell 33 [Cell 33]
   modifiers: Brusselator Variable A in Cell 33 [Cell 33] (raises the rate), Diffusible Wuschel Inhibitor in Cell 33 [Cell 33] (lowers the rate)
   rate = Sigma(hw + A_33 * Twa + Twy * Y_33) * tauw^(-1)
34. Activation/Inhibition of Wuschel by A and Y in Cell 34: (nothing) => Wuschel in Cell 34 [Cell 34]
   modifiers: Brusselator Variable A in Cell 34 [Cell 34] (raises the rate), Diffusible Wuschel Inhibitor in Cell 34 [Cell 34] (lowers the rate)
   rate = Sigma(hw + A_34 * Twa + Twy * Y_34) * tauw^(-1)
35. Activation/Inhibition of Wuschel by A and Y in Cell 35: (nothing) => Wuschel in Cell 35 [Cell 35]
   modifiers: Brusselator Variable A in Cell 35 [Cell 35] (raises the rate), Diffusible Wuschel Inhibitor in Cell 35 [Cell 35] (lowers the rate)
   rate = Sigma(hw + A_35 * Twa + Twy * Y_35) * tauw^(-1)
36. Activation/Inhibition of Wuschel by A and Y in Cell 36: (nothing) => Wuschel in Cell 36 [Cell 36]
   modifiers: Brusselator Variable A in Cell 36 [Cell 36] (raises the rate), Diffusible Wuschel Inhibitor in Cell 36 [Cell 36] (lowers the rate)
   rate = Sigma(hw + A_36 * Twa + Twy * Y_36) * tauw^(-1)
37. Activation/Inhibition of Wuschel by A and Y in Cell 37: (nothing) => Wuschel in Cell 37 [Cell 37]
   modifiers: Brusselator Variable A in Cell 37 [Cell 37] (raises the rate), Diffusible Wuschel Inhibitor in Cell 37 [Cell 37] (lowers the rate)
   rate = Sigma(hw + A_37 * Twa + Twy * Y_37) * tauw^(-1)
38. Activation/Inhibition of Wuschel by A and Y in Cell 38: (nothing) => Wuschel in Cell 38 [Cell 38]
   modifiers: Brusselator Variable A in Cell 38 [Cell 38] (raises the rate), Diffusible Wuschel Inhibitor in Cell 38 [Cell 38] (lowers the rate)
   rate = Sigma(hw + A_38 * Twa + Twy * Y_38) * tauw^(-1)
39. Activation/Inhibition of Wuschel by A and Y in Cell 39: (nothing) => Wuschel in Cell 39 [Cell 39]
   modifiers: Brusselator Variable A in Cell 39 [Cell 39] (raises the rate), Diffusible Wuschel Inhibitor in Cell 39 [Cell 39] (lowers the rate)
   rate = Sigma(hw + A_39 * Twa + Twy * Y_39) * tauw^(-1)
40. Activation/Inhibition of Wuschel by A and Y in Cell 40: (nothing) => Wuschel in Cell 40 [Cell 40]
   modifiers: Brusselator Variable A in Cell 40 [Cell 40] (raises the rate), Diffusible Wuschel Inhibitor in Cell 40 [Cell 40] (lowers the rate)
   rate = Sigma(hw + A_40 * Twa + Twy * Y_40) * tauw^(-1)
41. Activation/Inhibition of Wuschel by A and Y in Cell 41: (nothing) => Wuschel in Cell 41 [Cell 41]
   modifiers: Brusselator Variable A in Cell 41 [Cell 41] (raises the rate), Diffusible Wuschel Inhibitor in Cell 41 [Cell 41] (lowers the rate)
   rate = Sigma(hw + A_41 * Twa + Twy * Y_41) * tauw^(-1)
42. Activation/Inhibition of Wuschel by A and Y in Cell 42: (nothing) => Wuschel in Cell 42 [Cell 42]
   modifiers: Brusselator Variable A in Cell 42 [Cell 42] (raises the rate), Diffusible Wuschel Inhibitor in Cell 42 [Cell 42] (lowers the rate)
   rate = Sigma(hw + A_42 * Twa + Twy * Y_42) * tauw^(-1)
43. Activation/Inhibition of Wuschel by A and Y in Cell 43: (nothing) => Wuschel in Cell 43 [Cell 43]
   modifiers: Brusselator Variable A in Cell 43 [Cell 43] (raises the rate), Diffusible Wuschel Inhibitor in Cell 43 [Cell 43] (lowers the rate)
   rate = Sigma(hw + A_43 * Twa + Twy * Y_43) * tauw^(-1)
44. Activation/Inhibition of Wuschel by A and Y in Cell 44: (nothing) => Wuschel in Cell 44 [Cell 44]
   modifiers: Brusselator Variable A in Cell 44 [Cell 44] (raises the rate), Diffusible Wuschel Inhibitor in Cell 44 [Cell 44] (lowers the rate)
   rate = Sigma(hw + A_44 * Twa + Twy * Y_44) * tauw^(-1)
45. Activation/Inhibition of Wuschel by A and Y in Cell 45: (nothing) => Wuschel in Cell 45 [Cell 45]
   modifiers: Brusselator Variable A in Cell 45 [Cell 45] (raises the rate), Diffusible Wuschel Inhibitor in Cell 45 [Cell 45] (lowers the rate)
   rate = Sigma(hw + A_45 * Twa + Twy * Y_45) * tauw^(-1)
46. Activation/Inhibition of Wuschel by A and Y in Cell 46: (nothing) => Wuschel in Cell 46 [Cell 46]
   modifiers: Brusselator Variable A in Cell 46 [Cell 46] (raises the rate), Diffusible Wuschel Inhibitor in Cell 46 [Cell 46] (lowers the rate)
   rate = Sigma(hw + A_46 * Twa + Twy * Y_46) * tauw^(-1)
47. Activation/Inhibition of Wuschel by A and Y in Cell 47: (nothing) => Wuschel in Cell 47 [Cell 47]
   modifiers: Brusselator Variable A in Cell 47 [Cell 47] (raises the rate), Diffusible Wuschel Inhibitor in Cell 47 [Cell 47] (lowers the rate)
   rate = Sigma(hw + A_47 * Twa + Twy * Y_47) * tauw^(-1)
48. Activation/Inhibition of Wuschel by A and Y in Cell 48: (nothing) => Wuschel in Cell 48 [Cell 48]
   modifiers: Brusselator Variable A in Cell 48 [Cell 48] (raises the rate), Diffusible Wuschel Inhibitor in Cell 48 [Cell 48] (lowers the rate)
   rate = Sigma(hw + A_48 * Twa + Twy * Y_48) * tauw^(-1)
49. Activation/Inhibition of Wuschel by A and Y in Cell 49: (nothing) => Wuschel in Cell 49 [Cell 49]
   modifiers: Brusselator Variable A in Cell 49 [Cell 49] (raises the rate), Diffusible Wuschel Inhibitor in Cell 49 [Cell 49] (lowers the rate)
   rate = Sigma(hw + A_49 * Twa + Twy * Y_49) * tauw^(-1)
50. Activation/Inhibition of Wuschel by A and Y in Cell 50: (nothing) => Wuschel in Cell 50 [Cell 50]
   modifiers: Brusselator Variable A in Cell 50 [Cell 50] (raises the rate), Diffusible Wuschel Inhibitor in Cell 50 [Cell 50] (lowers the rate)
   rate = Sigma(hw + A_50 * Twa + Twy * Y_50) * tauw^(-1)
51. Activation/Inhibition of Wuschel by A and Y in Cell 51: (nothing) => Wuschel in Cell 51 [Cell 51]
   modifiers: Brusselator Variable A in Cell 51 [Cell 51] (raises the rate), Diffusible Wuschel Inhibitor in Cell 51 [Cell 51] (lowers the rate)
   rate = Sigma(hw + A_51 * Twa + Twy * Y_51) * tauw^(-1)
52. Activation/Inhibition of Wuschel by A and Y in Cell 52: (nothing) => Wuschel in Cell 52 [Cell 52]
   modifiers: Brusselator Variable A in Cell 52 [Cell 52] (raises the rate), Diffusible Wuschel Inhibitor in Cell 52 [Cell 52] (lowers the rate)
   rate = Sigma(hw + A_52 * Twa + Twy * Y_52) * tauw^(-1)
53. Activation/Inhibition of Wuschel by A and Y in Cell 53: (nothing) => Wuschel in Cell 53 [Cell 53]
   modifiers: Brusselator Variable A in Cell 53 [Cell 53] (raises the rate), Diffusible Wuschel Inhibitor in Cell 53 [Cell 53] (lowers the rate)
   rate = Sigma(hw + A_53 * Twa + Twy * Y_53) * tauw^(-1)
54. Activation/Inhibition of Wuschel by A and Y in Cell 54: (nothing) => Wuschel in Cell 54 [Cell 54]
   modifiers: Brusselator Variable A in Cell 54 [Cell 54] (raises the rate), Diffusible Wuschel Inhibitor in Cell 54 [Cell 54] (lowers the rate)
   rate = Sigma(hw + A_54 * Twa + Twy * Y_54) * tauw^(-1)
55. Activation/Inhibition of Wuschel by A and Y in Cell 55: (nothing) => Wuschel in Cell 55 [Cell 55]
   modifiers: Brusselator Variable A in Cell 55 [Cell 55] (raises the rate), Diffusible Wuschel Inhibitor in Cell 55 [Cell 55] (lowers the rate)
   rate = Sigma(hw + A_55 * Twa + Twy * Y_55) * tauw^(-1)
56. Activation/Inhibition of Wuschel by A and Y in Cell 56: (nothing) => Wuschel in Cell 56 [Cell 56]
   modifiers: Brusselator Variable A in Cell 56 [Cell 56] (raises the rate), Diffusible Wuschel Inhibitor in Cell 56 [Cell 56] (lowers the rate)
   rate = Sigma(hw + A_56 * Twa + Twy * Y_56) * tauw^(-1)
57. Activation/Inhibition of Wuschel by A and Y in Cell 57: (nothing) => Wuschel in Cell 57 [Cell 57]
   modifiers: Brusselator Variable A in Cell 57 [Cell 57] (raises the rate), Diffusible Wuschel Inhibitor in Cell 57 [Cell 57] (lowers the rate)
   rate = Sigma(hw + A_57 * Twa + Twy * Y_57) * tauw^(-1)
58. Activation/Inhibition of Wuschel by A and Y in Cell 58: (nothing) => Wuschel in Cell 58 [Cell 58]
   modifiers: Brusselator Variable A in Cell 58 [Cell 58] (raises the rate), Diffusible Wuschel Inhibitor in Cell 58 [Cell 58] (lowers the rate)
   rate = Sigma(hw + A_58 * Twa + Twy * Y_58) * tauw^(-1)
59. Activation/Inhibition of Wuschel by A and Y in Cell 59: (nothing) => Wuschel in Cell 59 [Cell 59]
   modifiers: Brusselator Variable A in Cell 59 [Cell 59] (raises the rate), Diffusible Wuschel Inhibitor in Cell 59 [Cell 59] (lowers the rate)
   rate = Sigma(hw + A_59 * Twa + Twy * Y_59) * tauw^(-1)
60. Activation/Inhibition of Wuschel by A and Y in Cell 60: (nothing) => Wuschel in Cell 60 [Cell 60]
   modifiers: Brusselator Variable A in Cell 60 [Cell 60] (raises the rate), Diffusible Wuschel Inhibitor in Cell 60 [Cell 60] (lowers the rate)
   rate = Sigma(hw + A_60 * Twa + Twy * Y_60) * tauw^(-1)
61. Activation/Inhibition of Wuschel by A and Y in Cell 61: (nothing) => Wuschel in Cell 61 [Cell 61]
   modifiers: Brusselator Variable A in Cell 61 [Cell 61] (raises the rate), Diffusible Wuschel Inhibitor in Cell 61 [Cell 61] (lowers the rate)
   rate = Sigma(hw + A_61 * Twa + Twy * Y_61) * tauw^(-1)
62. Activation/Inhibition of Wuschel by A and Y in Cell 62: (nothing) => Wuschel in Cell 62 [Cell 62]
   modifiers: Brusselator Variable A in Cell 62 [Cell 62] (raises the rate), Diffusible Wuschel Inhibitor in Cell 62 [Cell 62] (lowers the rate)
   rate = Sigma(hw + A_62 * Twa + Twy * Y_62) * tauw^(-1)
63. Activation/Inhibition of Wuschel by A and Y in Cell 63: (nothing) => Wuschel in Cell 63 [Cell 63]
   modifiers: Brusselator Variable A in Cell 63 [Cell 63] (raises the rate), Diffusible Wuschel Inhibitor in Cell 63 [Cell 63] (lowers the rate)
   rate = Sigma(hw + A_63 * Twa + Twy * Y_63) * tauw^(-1)
64. Activation/Inhibition of Wuschel by A and Y in Cell 64: (nothing) => Wuschel in Cell 64 [Cell 64]
   modifiers: Brusselator Variable A in Cell 64 [Cell 64] (raises the rate), Diffusible Wuschel Inhibitor in Cell 64 [Cell 64] (lowers the rate)
   rate = Sigma(hw + A_64 * Twa + Twy * Y_64) * tauw^(-1)
65. Activation/Inhibition of Wuschel by A and Y in Cell 65: (nothing) => Wuschel in Cell 65 [Cell 65]
   modifiers: Brusselator Variable A in Cell 65 [Cell 65] (raises the rate), Diffusible Wuschel Inhibitor in Cell 65 [Cell 65] (lowers the rate)
   rate = Sigma(hw + A_65 * Twa + Twy * Y_65) * tauw^(-1)
66. Activation/Inhibition of Wuschel by A and Y in Cell 66: (nothing) => Wuschel in Cell 66 [Cell 66]
   modifiers: Brusselator Variable A in Cell 66 [Cell 66] (raises the rate), Diffusible Wuschel Inhibitor in Cell 66 [Cell 66] (lowers the rate)
   rate = Sigma(hw + A_66 * Twa + Twy * Y_66) * tauw^(-1)
67. Activation/Inhibition of Wuschel by A and Y in Cell 67: (nothing) => Wuschel in Cell 67 [Cell 67]
   modifiers: Brusselator Variable A in Cell 67 [Cell 67] (raises the rate), Diffusible Wuschel Inhibitor in Cell 67 [Cell 67] (lowers the rate)
   rate = Sigma(hw + A_67 * Twa + Twy * Y_67) * tauw^(-1)
68. Activation/Inhibition of Wuschel by A and Y in Cell 68: (nothing) => Wuschel in Cell 68 [Cell 68]
   modifiers: Brusselator Variable A in Cell 68 [Cell 68] (raises the rate), Diffusible Wuschel Inhibitor in Cell 68 [Cell 68] (lowers the rate)
   rate = Sigma(hw + A_68 * Twa + Twy * Y_68) * tauw^(-1)